MNXR148493: UDP-sugar sugarphosphohydrolase

Reaction: UMP (MNXM1104823) + beta-L-Aldose 1-phosphate (MNXM733631) = a UDP-monosaccharide (MNXM5982) + H2O (WATER)
Not balanced or not checked.
Compounds:
- UMP (MNXM1104823; chebi:57865), C9H11N2O9P, charge -2, SMILES O=C1C=CN([C@@H]2O[C@H](COP(=O)([O-])[O-])[C@@H](O)[C@H]2O)C(=O)N1
- beta-L-Aldose 1-phosphate (MNXM733631; seedM:cpd11794)
- a UDP-monosaccharide (MNXM5982; chebi:140359), C9H11N2O12P2*, charge -2, SMILES [*]OP(=O)([O-])OP(=O)([O-])OC[C@H]1O[C@@H](N2C=CC(=O)NC2=O)[C@H](O)[C@@H]1O
- H2O (WATER; mnx:WATER), H2O, charge 0, SMILES [H]O[H]
EC numbers: 3.6.1.45 (UDP-sugar diphosphatase)

The same reaction in each source database:
- ModelSEED rxn06548 (UDP-sugar sugarphosphohydrolase; R03986): H2O + UDP-sugar = UMP + beta-L-Aldose 1-phosphate
